Curated chemical-gene interactions, Comparative Toxicogenomics Database
Organism: Oryctolagus cuniculus

Effects on cell and tissue processes:
- the compound inhibits the reaction [Carbachol affects regulation of SA node cell action potential], in Sinoatrial Node (PMID 27324778)

Compound: omadacycline (MeSH C000591640)
